Drug: Aliskiren fumarate (JAN/USAN)
KEGG drug D06412
Also called: Aliskiren hemifumarate; Tekturna (TN)

Properties
Formula: (C30H53N3O6)2. C4H4O4
Exact mass: 1218.7978
Mol weight: 1219.59

Efficacy
Antihypertensive, Renin inhibitor

Diseases
Hypertension

Targets
REN

Pathways of the targets
Renin-angiotensin system (hsa04614)

Metabolism
Enzyme: CYP3A4
Transporter: ABCB1

Class
Cardiovascular agent
DG01925  Renin-angiotensin system inhibitor
DG01923  Renin inhibitor
DG03231  Antihypertensive
DG01923  Renin inhibitor
Metabolizing enzyme substrate
DG01633  CYP3A/CYP3A4 substrate
DG02913  CYP3A4 substrate
Transporter substrate
DG01665  ABCB1 substrate

Classification
Anatomical Therapeutic Chemical (ATC) classification > C CARDIOVASCULAR SYSTEM > C09 AGENTS ACTING ON THE RENIN-ANGIOTENSIN SYSTEM > C09X OTHER AGENTS ACTING ON THE RENIN-ANGIOTENSIN SYSTEM > C09XA Renin-inhibitors > C09XA02 Aliskiren
USP drug classification > Cardiovascular Agents > Cardiovascular Agents, Other > Aliskiren
Therapeutic category of drugs in Japan > 2  Agents affecting individual organs > 21  Cardiovascular agents > 214  Antihypertensives > 2149  Others
Drug groups > Cardiovascular agent > DG01925  Renin-angiotensin system inhibitor > DG01923  Renin inhibitor > DG00352  Aliskiren
Drug groups > Cardiovascular agent > DG03231  Antihypertensive > DG01923  Renin inhibitor > DG00352  Aliskiren
Drug groups > Metabolizing enzyme substrate > DG01633  CYP3A/CYP3A4 substrate > DG02913  CYP3A4 substrate > DG00352  Aliskiren
Drug groups > Transporter substrate > DG01665  ABCB1 substrate > DG00352  Aliskiren
Drug classes > Cardiovascular agent > DG03231  Antihypertensive
Target-based classification of drugs > Peptidases and inhibitors > Aspartic peptidases > Pepsin family > REN
New drug approvals in the USA [br08319.html] > New molecular entities and new therapeutic biological products
New drug approvals in Europe [br08329.html] > European public assessment reports (EPAR) authorised medicine
New drug approvals in Japan [br08318.html] > Drugs with new active ingredients
New drug approvals in the USA, Europe and Japan [br08328.html] > Approval dates by FDA, EMA and PMDA
Drug metabolizing enzymes and transporters [br08309.html] > Drug metabolizing enzymes
Drug metabolizing enzymes and transporters [br08309.html] > Drug transporters

Comment
Therapeutic category: 2149
ATC code: C09XA02
Chemical structure group: DG00352
Product (DG00352): D06412<JP/US>

Cross-references
CAS: 173334-58-2
PubChem: 47208068
ChEBI: 53777
LigandBox: D06412
